Reaction: H2O + 2,5-Dinitrophenyl-beta-D-galactopyranoside <-> beta-D-Galactose + 2,5-Dinitrophenol (SABIO-RK)
MetaNetX Reaction: MNXR132161

Escherichia coli: beta-galactosidase (EC 3.2.1.23), lacZ (P00722). Source: His-357 of beta-galactosidase (Escherichia coli) interacts with the C3 hydroxyl in the transition state and helps to mediate catalysis (PMID 9665715).
  H2O + 2,5-Dinitrophenyl-beta-D-galactopyranoside => 2,5-Dinitrophenol + beta-D-Galactose
  2,5-Dinitrophenyl-beta-D-galactopyranoside + H2O => beta-D-Galactose + 2,5-Dinitrophenol
  H2O + 2,5-Dinitrophenyl-beta-D-galactopyranoside => beta-D-Galactose + 2,5-Dinitrophenol
  H2O + 2,5-Dinitrophenyl-beta-D-galactopyranoside => beta-D-Galactose + 2,5-Dinitrophenol; pH 7, 25 °C; Km(2,5-Dinitrophenyl-beta-D-galactopyranoside) 0.00041 M, kcat/Km(2,5-Dinitrophenyl-beta-D-galactopyranoside) 3.15e+05 M^-1 s^-1, kcat 130 s^-1